rno-miR-9a-5p
Homo sapiens, miRTarBase

Content: experimentally tested microRNA to target interactions; genes are those of the organism named

Repressed targets with strong evidence (1):
- TLN1 (talin 1): Luciferase reporter assay (site acugugcgugccacuaccaaagc, acugugcgcgccacuugguuucc); PMID 23722670
